Organism: Bos taurus
Type: enzyme
EC: 1.-.-.-
General function: Secondary metabolites biosynthesis, transport and catabolism
Specific function: Probable oxidoreductase.

Associated metabolites
FAD

Protein: Pyridine nucleotide-disulfide oxidoreductase domain-containing protein 2 (gene PYROXD2, UniProt Q3MHH6, BMDBP00867)